Creatine kinase/phosphocreatine energy shuttle pathway and the role of mitochondria in apoptotic cell death in neurons
Creatine and Its Potential Therapeutic Value for Targeting Cellular Energy Impairment in Neurodegenerative Diseases. Peter J. Adhihetty, et al. Neuromolecular Med. ;10(4):275-290. PMC2886719, F1

Creatine kinase/phosphocreatine energy shuttle pathway and the role of mitochondria in apoptotic cell death in neurons. (1) Mitochondrial involvement in apoptosis. Mitochondria are intimately involved in apoptotic cell death since, (1) they contain pro-apoptotic proteins which can lead to cell death upon release into the cytosol (DNA fragmentation is a hallmark feature of apoptosis), and (2) they produce the majority of the potentially damaging reactive oxygen species (ROS). ROS can damage intracellular components (i.e., alter DNA, proteins, lipids) and have also been shown to increase the susceptibility to apoptosis by modulating components of the channel that traverses the inner and outer mitochondrial membrane termed the mitochondrial permeability transition pore (mtPTP). Upon a significant apoptotic insult, mitochondria can release pro-apoptotic factors to the cytosol to induce cellular death. The octameric form of the mitochondrial creatine kinase (MtCK) interacts with components of the mtPTP to suppress pore opening and potentially reduce apoptotic susceptibility. Creatine has been shown to maintain the mtCK in an octameric conformation (as opposed to dimeric) which inhibits mtPTP opening. (2) Creatine kinase/phosphocreatine energy shuttle pathway. Creatine (Cr) is taken up by the neuron via specific creatine transporters and transphosphorylated to the high-energy phosphocreatine (PCr) by either mitochondrial creatine kinases (MtCKs) or cytosolic creatine kinases (CKs). MtCK is located in the intermembrane space of mitochondria and is coupled to ATP production by mitochondrial oxidative phosphorylation to produce PCr which is then exported from the organelle. Cytosolic CK transphosphorylates ATP generated via glycolysis to PCr. This PCr can then contribute to the overall cellular PCr pool. The PCr pool is coupled to localized CKs in areas of high ATP demand such as (2a) organelle transport and/or ATP dependent cell signaling or (2b) at the cell membrane by ATP-dependent pumps and/or ATP-dependent receptors. This localized distribution of CKs allows for the efficient production of ATP from ADP to fuel ATP-dependent processes in various portions of the cell. (3) Effect of exogenous creatine supplementation (dashed lines). Exogenous creatine is transported through the cell membrane via creatine transporters to increase the overall creatine pool. (3a) Increased creatine levels may further stabilize the octameric form of mtCK to suppress opening of the mtPTP and this may reduce mitochondrially mediated apoptosis. (3b) Elevated levels of creatine within the cell can be transphosphorylated by mitochondrial and cytosolic creatine kinases (MtCKs and CKs, respectively) to enhance the overall PCr pool. Increased PCr levels can be utilized by localized creatine kinases to transphosphorylate ADP to ATP for various ATP-dependent processes within the cell (2a) and at the cell membrane (2b). (4) Potential neuroprotective effects of creatine. Creatine supplementation may improve both the bioenergetic and mitochondrial deficits associated with some neurological diseases (more efficacious in Parkinson’s and Huntington’s disease). These beneficial effects of creatine may ultimately reduce neuronal cell death and provide neuroprotection in certain neurodegenerative disorders
